Organism: Homo sapiens
EC: 1.1.1.153

## Function
Catalyzes the final one or two reductions in tetra-hydrobiopterin biosynthesis to form 5,6,7,8-tetrahydrobiopterin.

## Reactions catalysed
Dyspropterin + NADP => NADPH + 1-hydroxy-2-Oxopropyl tetrahydropterin
Dyspropterin + NADP => 6-Lactoyltetrahydropterin + NADPH
Sepiapterin + NADPH <= 7,8-Dihydroneopterin + NADP
6-Lactoyltetrahydropterin + NADP => Tetrahydrobiopterin + NADPH
6-Lactoyltetrahydropterin + NAD <=> 1-hydroxy-2-Oxopropyl tetrahydropterin + NADH
Arachidonic acid + Oxygen => 5-HPETE + Water

Enzyme or complex: Sepiapterin reductase (SPR, UniProt P35270)